HSD17B6 (Homo sapiens): relations recorded in Comparative Toxicogenomics Database
Pathway Commons computed the links between genes from records about chemicals. Many just mean that two genes share a chemical or a treatment in the cited papers.

HSD17B6 has its expression controlled by INS [PMID 28628672]; NOG [PMID 27188386]; TGFB1 [PMID 30165855].
HSD17B6 is affected by 17beta-estradiol [PMID 20106945, 30165855]; 2,3,7,8-tetrachlorodibenzodioxine [PMID 20106945, 22298810, 26159488, 26377647]; 3-isobutyl-1-methyl-7H-xanthine [PMID 28628672]; Arsenic Trioxide [PMID 22521957]; Enterolactone [PMID 19167446]; N(alpha)-methyl-L-tryptophan [PMID 31054353]; N,N-diethyl-m-toluamide [PMID 27091632]; N-Nitrosopyrrolidine [PMID 32234424]; O-methyleugenol [PMID 32234424]; S-(1,2-dichlorovinyl)-L-cysteine [PMID 35811015]; acrylamide [PMID 32763439]; aflatoxin B1 [PMID 20106945, 23630614, 25378103, 27153756, 30157460]; benzo[a]pyrene [PMID 32234424]; benzo[a]pyrene diol epoxide I [PMID 20382639]; benzo[e]pyrene [PMID 30157460]; bis(2-ethylhexyl) phthalate [PMID 31163220]; bisphenol A [PMID 28628672]; cetrorelix [PMID 18160741]; cisplatin [PMID 27392435]; copper(II) sulfate [PMID 19549813]; coumestrol [PMID 19167446]; cyclosporin A [PMID 20106945]; dexamethasone [PMID 28628672]; dorsomorphin [PMID 27188386]; endosulfan [PMID 26159488].
HSD17B6 is affected by entinostat [PMID 27188386]; epoxiconazole [PMID 34182286]; fipronil [PMID 27091632]; formaldehyde [PMID 27664576]; indometacin [PMID 28628672]; methapyrilene [PMID 30157460]; methylmercury chloride [PMID 23179753]; mifepristone [PMID 17584828]; nickel atom [PMID 25583101]; nickel sulfate [PMID 22714537]; paracetamol [PMID 21420995, 29067470]; perfluorononanoic acid [PMID 32588087]; phenylmercury acetate [PMID 26272509, 27188386]; quercetin [PMID 21632981]; rotenone [PMID 29955902]; sodium arsenite [PMID 29301061]; testosterone [PMID 33359661]; testosterone enanthate [PMID 18160741]; thimerosal [PMID 27188386]; trichostatin A [PMID 26272509, 27188386]; troglitazone [PMID 25572481, 28973697]; tunicamycin [PMID 29453283]; valproic acid [PMID 29154799]; vorinostat [PMID 26272509, 27188386].